rbm24a involved in eye development (D.rerio)
Organism: Danio rerio
Type: Gene Ontology causal activity model
Gene products: rbm24a

Activities:
1. activity of rbm24a [PMID 33494192]
   is causally upstream of or within eye development [PMID 33494192]
Other statements:
- eye development
- molecular_function
- rbm24a